Aristolochic Acids
Homo sapiens, Comparative Toxicogenomics Database, MeSH D034341

Aristolochic Acids results in increased expression of protein:
- ACTA2 (PMID 20696222)
- CDKN1A (PMID 24792323)

Aristolochic Acids results in increased expression of protein modified form:
- ATM, CHEK2 (PMID 24792323)

Aristolochic Acids results in increased activity of protein:
- CASP3 (PMID 20696222)

Aristolochic Acids results in decreased susceptibility to protein:
- CCL2 (PMID 21453692)

Aristolochic Acids results in decreased expression of protein:
- CDH1 (PMID 20696222)

Aristolochic Acids binds to protein:
- EPOR (PMID 26136230)

Aristolochic Acids results in increased secretion of protein:
- TGFB1 (PMID 20696222)

Aristolochic Acids results in increased phosphorylation of protein:
- TP53 (PMID 24792323)

Interactions in context:
- [Aristolochic Acids results in increased secretion of TGFB1 protein] which results in increased expression of ACTA2 protein (PMID 20696222)
- BMP7 protein inhibits the reaction [Aristolochic Acids results in increased expression of ACTA2 protein] (PMID 20696222)
- Aristolochic Acids inhibits the reaction [EPO protein results in increased phosphorylation of AKT1 protein] (PMID 26136230)
- Acetylcysteine inhibits the reaction [Aristolochic Acids results in increased expression of ATM protein modified form] (PMID 24792323)
- BMP7 protein inhibits the reaction [Aristolochic Acids results in decreased expression of CDH1 protein] (PMID 20696222)
- BMP7 protein inhibits the reaction [Aristolochic Acids results in increased activity of CASP3 protein] (PMID 20696222)
- BMP7 protein inhibits the reaction [Aristolochic Acids results in increased secretion of TGFB1 protein] (PMID 20696222)
- BMP7 protein results in decreased susceptibility to Aristolochic Acids (PMID 20696222)
- [Aristolochic Acids results in increased secretion of TGFB1 protein] which results in decreased expression of CDH1 protein (PMID 20696222)
- Acetylcysteine inhibits the reaction [Aristolochic Acids results in increased expression of CDKN1A protein] (PMID 24792323)
- Acetylcysteine inhibits the reaction [Aristolochic Acids results in increased expression of CHEK2 protein modified form] (PMID 24792323)
- Aristolochic Acids inhibits the reaction [EPO protein affects the localization of and results in increased activity of EPOR protein] (PMID 26136230)
- Aristolochic Acids inhibits the reaction [EPO protein results in increased phosphorylation of EPOR protein] (PMID 26136230)
- Aristolochic Acids inhibits the reaction [EPO protein results in increased phosphorylation of JAK1 protein] (PMID 26136230)
- Aristolochic Acids inhibits the reaction [EPO protein results in increased phosphorylation of MAPK1 protein] (PMID 26136230)
- Aristolochic Acids inhibits the reaction [EPO protein results in increased phosphorylation of MAPK3 protein] (PMID 26136230)
- Aristolochic Acids results in increased degradation of and results in decreased expression of EPOR protein (PMID 26136230)
- bafilomycin A1 inhibits the reaction [Aristolochic Acids results in increased degradation of and results in decreased expression of EPOR protein] (PMID 26136230)
- Aristolochic Acids inhibits the reaction [TNF protein results in increased activity of MMP9 protein] (PMID 21453692)
- Aristolochic Acids inhibits the reaction [TNF protein results in increased expression of MMP9 mRNA] (PMID 21453692)
- Aristolochic Acids inhibits the reaction [TNF protein results in increased expression of MMP9 protein] (PMID 21453692)
- Aristolochic Acids inhibits the reaction [TNF protein results in increased degradation of NFKBIA mRNA] (PMID 21453692)
- Probenecid inhibits the reaction [[SLC22A11 results in increased uptake of Aristolochic Acids] which results in increased chemical synthesis of 7-(deoxyadenosin-N(6)-yl)aristolactam I] (PMID 19643159)
- Probenecid inhibits the reaction [[SLC22A11 results in increased uptake of Aristolochic Acids] which results in increased chemical synthesis of 7-(deoxyguanosin-N(2)-yl)aristolactam I] (PMID 19643159)
- SLC22A11 results in increased uptake of Aristolochic Acids (PMID 19643159)
- [SLC22A11 results in increased uptake of Aristolochic Acids] which results in increased chemical synthesis of 7-(deoxyadenosin-N(6)-yl)aristolactam I (PMID 19643159)
- [SLC22A11 results in increased uptake of Aristolochic Acids] which results in increased chemical synthesis of 7-(deoxyguanosin-N(2)-yl)aristolactam I (PMID 19643159)
- Probenecid inhibits the reaction [[SLC22A6 results in increased uptake of Aristolochic Acids] which results in increased chemical synthesis of 7-(deoxyadenosin-N(6)-yl)aristolactam I] (PMID 19643159)
- Probenecid inhibits the reaction [[SLC22A6 results in increased uptake of Aristolochic Acids] which results in increased chemical synthesis of 7-(deoxyguanosin-N(2)-yl)aristolactam I] (PMID 19643159)
- SLC22A6 results in increased uptake of Aristolochic Acids (PMID 19643159)
- [SLC22A6 results in increased uptake of Aristolochic Acids] which results in increased chemical synthesis of 7-(deoxyadenosin-N(6)-yl)aristolactam I (PMID 19643159)
- [SLC22A6 results in increased uptake of Aristolochic Acids] which results in increased chemical synthesis of 7-(deoxyguanosin-N(2)-yl)aristolactam I (PMID 19643159)
- Probenecid inhibits the reaction [[SLC22A8 results in increased uptake of Aristolochic Acids] which results in increased chemical synthesis of 7-(deoxyadenosin-N(6)-yl)aristolactam I] (PMID 19643159)
- Probenecid inhibits the reaction [[SLC22A8 results in increased uptake of Aristolochic Acids] which results in increased chemical synthesis of 7-(deoxyguanosin-N(2)-yl)aristolactam I] (PMID 19643159)
- SLC22A8 results in increased uptake of Aristolochic Acids (PMID 19643159)
- [SLC22A8 results in increased uptake of Aristolochic Acids] which results in increased chemical synthesis of 7-(deoxyadenosin-N(6)-yl)aristolactam I (PMID 19643159)
- [SLC22A8 results in increased uptake of Aristolochic Acids] which results in increased chemical synthesis of 7-(deoxyguanosin-N(2)-yl)aristolactam I (PMID 19643159)
- Acetylcysteine inhibits the reaction [Aristolochic Acids results in increased phosphorylation of TP53 protein] (PMID 24792323)

Effects on cell and tissue processes:
- [aristolochic acid I affects cellular metabolic process] which results in increased abundance of Aristolochic Acids, in Kidney, Cell Line (PMID 33212167)
- Aristolochic Acids affects erythropoietin-mediated signaling pathway, in Kidney Tubules, Cells, Cultured (PMID 26136230)
- 4-(4-fluorophenyl)-2-(4-hydroxyphenyl)-5-(4-pyridyl)imidazole inhibits the reaction [Aristolochic Acids results in increased mitotic G2 DNA damage checkpoint signaling], in Kidney Tubules, Epithelial Cells, Cell Line (PMID 24792323)
- 7-nitro-1H-indole-2-carboxylic acid (4-(1-(guanidinohydrazone)ethyl)phenyl)amide inhibits the reaction [Aristolochic Acids results in increased mitotic G2 DNA damage checkpoint signaling], in Kidney Tubules, Epithelial Cells, Cell Line (PMID 24792323)
- Acetylcysteine inhibits the reaction [Aristolochic Acids results in increased mitotic G2 DNA damage checkpoint signaling], in Kidney Tubules, Epithelial Cells, Cell Line (PMID 24792323)
- Aristolochic Acids results in increased mitotic G2 DNA damage checkpoint signaling, in Kidney Tubules, Epithelial Cells, Cell Line (PMID 24792323)
- Caffeine inhibits the reaction [Aristolochic Acids results in increased mitotic G2 DNA damage checkpoint signaling], in Kidney Tubules, Epithelial Cells, Cell Line (PMID 24792323)
- U 0126 inhibits the reaction [Aristolochic Acids results in increased mitotic G2 DNA damage checkpoint signaling], in Kidney Tubules, Epithelial Cells, Cell Line (PMID 24792323)
- 4-(4-fluorophenyl)-2-(4-hydroxyphenyl)-5-(4-pyridyl)imidazole inhibits the reaction [Aristolochic Acids results in increased positive regulation of cysteine-type endopeptidase activity involved in execution phase of apoptosis], in Kidney Tubules, Epithelial Cells, Cell Line (PMID 24792323)
- Acetylcysteine inhibits the reaction [Aristolochic Acids results in increased positive regulation of cysteine-type endopeptidase activity involved in execution phase of apoptosis], in Kidney Tubules, Epithelial Cells, Cell Line (PMID 24792323)
- Aristolochic Acids results in increased positive regulation of cysteine-type endopeptidase activity involved in execution phase of apoptosis, in Kidney Tubules, Epithelial Cells, Cell Line (PMID 24792323)
- U 0126 inhibits the reaction [Aristolochic Acids results in increased positive regulation of cysteine-type endopeptidase activity involved in execution phase of apoptosis], in Kidney Tubules, Epithelial Cells, Cell Line (PMID 24792323)
- Acetylcysteine inhibits the reaction [Aristolochic Acids results in increased positive regulation of ERK1 and ERK2 cascade], in Kidney Tubules, Epithelial Cells, Cell Line (PMID 24792323)
- Aristolochic Acids results in increased positive regulation of ERK1 and ERK2 cascade, in Kidney Tubules, Epithelial Cells, Cell Line (PMID 24792323)
- Acetylcysteine inhibits the reaction [Aristolochic Acids results in increased positive regulation of p38MAPK cascade], in Kidney Tubules, Epithelial Cells, Cell Line (PMID 24792323)
- Aristolochic Acids results in increased positive regulation of p38MAPK cascade, in Kidney Tubules, Epithelial Cells, Cell Line (PMID 24792323)
- Aristolochic Acids inhibits the reaction [[Guanosine 5'-O-(3-Thiotriphosphate) co-treated with Tetradecanoylphorbol Acetate] results in increased positive regulation of phospholipase A2 activity], in Blood Platelets (PMID 8928743)
- Aristolochic Acids inhibits the reaction [[[Guanosine 5'-O-(3-Thiotriphosphate) co-treated with Tetradecanoylphorbol Acetate] results in increased positive regulation of phospholipase A2 activity] which results in increased abundance of Arachidonic Acid], in Blood Platelets (PMID 8928743)
- Acetylcysteine inhibits the reaction [Aristolochic Acids results in increased positive regulation of reactive oxygen species biosynthetic process], in Kidney Tubules, Epithelial Cells, Cell Line (PMID 24792323)
- Aristolochic Acids results in increased positive regulation of reactive oxygen species biosynthetic process, in Kidney Tubules, Epithelial Cells, Cell Line (PMID 24792323)
